1,2-dioctanoyl-sn-glycero-3-phospho-(1D-myo-inositol-5-phosphate) (cpd41088) in ModelSEED biochemistry

formula C25H45O16P2, charge -3; SMILES CCCCCCCC(=O)OC[C@H](COP(=O)([O-])O[C@H]1[C@H](O)[C@@H](OP(=O)([O-])[O-])[C@H](O)[C@@H](O)[C@H]1O)OC(=O)CCCCCCC; InChIKey LKXJHTKDXMQMDM-DICZBTHZSA-K

Synonyms: (2R)-2,3-bis(octanoyloxy)propyl (1R,2R,3R,4R,5S,6R)-2,3,4,6-tetrahydroxy-5-(phosphonatooxy)cyclohexyl phosphate; PIP[5'](8:0/8:0)

ChEBI 78911

Formed in:
- H2O + 1,2-dioctanoyl-sn-glycero-3-phospho-(1D-myo-inositol-3,5-bisphosphate) => Phosphate + 1,2-dioctanoyl-sn-glycero-3-phospho-(1D-myo-inositol-5-phosphate) (rxn52126)
Consumed in:
- H2O + 1,2-dioctanoyl-sn-glycero-3-phospho-(1D-myo-inositol-5-phosphate) => Phosphate + 1,2-dioctanoyl-sn-glycero-3-phospho-(1D-myo-inositol) (rxn51527)